Reaction: 1,2-Diacyl-sn-glycerol(14:0/20:5(5Z,8Z,11Z,14Z,17Z)) (MNXM1091508) + H2O (WATER) = 1-acylglycerol (14:0) (MNXM1093332) + (5Z,8Z,11Z,14Z,17Z)-eicosapentaenoate (MNXM727959)
Not balanced or not checked.

The same reaction in each source database:
- BiGG: H+ + Timnodonic acid C20:5, n-3 + 1-acylglycerol (14:0) = H2O H2O + 1,2-Diacyl-sn-glycerol(14:0/20:5(5Z,8Z,11Z,14Z,17Z))

Names: Diacylglycerol acylhydrolase (14:0/20:5(5Z,8Z,11Z,14Z,17Z))

Source identifiers: BiGG DAGAH_MYRS_EPA_c
MetaNetX MNXR155524
